# Transferred to 4.2.1.133
EC 5.5.1.21
Class: Isomerases > Intramolecular lyases > Intramolecular lyases (only sub-subclass identified to date)

## Comment
* Transferred entry: copal-8-ol diphosphate synthase. The enzyme was discovered at the public-review stage to have been misclassified and so was withdrawn. See EC 4.2.1.133, copal-8-ol diphosphate hydratase

## History
* EC 5.5.1.21 created 2012, deleted 2012
